MNXR96069: L-asparagine transport via diffusion (extracellular to periplasm)

Reaction: L-asparagine [side 1] = L-asparagine [side 2]
Mass and charge balanced. Transport between compartments.
EC numbers: 2.A.1.44.1

The same reaction in each source database:
- BiGG ASNtex (L-asparagine transport via diffusion (extracellular to periplasm)): L-Asparagine [periplasm] = L-Asparagine [extracellular]
- BiGG ASNtg (L-asparagine transport glycosome): L-Asparagine [peroxisome] = L-Asparagine [cytosol]
- BiGG ASNtm (L-asparagine transport, mitochondrial): L-Asparagine [mitochondrion] = L-Asparagine [cytosol]
- BiGG EX_asn__L_e (L-Asparagine exchange): L-Asparagine [model boundary] = L-Asparagine [extracellular]
- BiGG SK_asn__L_c (Sink asn L): L-Asparagine [model boundary] = L-Asparagine [cytosol]
- BiGG r2532 (Major Facilitator(MFS)): L-Asparagine [cytosol] = L-Asparagine [extracellular]
- Rhea 73423: L-asparagine(out) = L-asparagine(in)
- SABIO-RK 13466: L-Asparagine [inside] <=> L-Asparagine [outside]
- ModelSEED rxn05220 (TRANS-RXNBWI-115362.ce.maizeexp.ASN_ASN; Asparagine uptake; EX_asn_L_e; L-asparagine transport via diffusion; transport of l-asparagine (passive)): L-Asparagine [outside] = L-Asparagine [inside]
- ModelSEED rxn08162 (L-asparagine transport via diffusion (extracellular to periplasm); ASNtex; Asparagine uptake; EX_asn_L_e; L-asparagine transport via diffusion; transport of l-asparagine (passive)): L-Asparagine [inside] = L-Asparagine [outside]
- ModelSEED rxn32042 (Asparagine uptake; EX_asn_L_e; L-asparagine transport via diffusion; TR_met140_c_p; transport of l-asparagine (passive)): L-Asparagine [inside] = L-Asparagine [outside]
- ModelSEED rxn32043 (Asparagine uptake; EX_asn_L_e; L-asparagine transport via diffusion; TR_met140_c_m; transport of l-asparagine (passive)): L-Asparagine [inside] = L-Asparagine [outside]
- VMH ASN_Ltex: L-asparagine [extracellular] => L-asparagine [periplasm]
- VMH ASNtm: L-asparagine [cytosol] => L-asparagine [mitochondrion]
- VMH r1061: L-asparagine [lysosome] => L-asparagine [cytosol]
- VMH r2532: L-asparagine [extracellular] => L-asparagine [cytosol]
